Targets of CKA1
Saccharomyces cerevisiae S288C, Saccharomyces Genome Database

Regulator gene: YIL035C, casein kinase 2 catalytic subunit CKA1

Activated targets (2):
- HHT1 (YBR010W), histone H3: Western blot, cellular response to glucose starvation
- HHT2 (YNL031C), histone H3: Western blot, cellular response to glucose starvation

Targets with no stated sign (1):
- SPT6 (YGR116W), chromatin-remodeling histone chaperone SPT6: co-immunoprecipitation
